RAD18-UBE2A (RAD18-UBE2A ubiquitin ligase)
Signalling relations curated in SPIKE. Organism: Homo sapiens.

Complex with members: UBE2A, RAD18
Downstream: RAD18-UBE2A activates (+) PCNA by ubiquitination [Ting 2010, PMID 20971043]